Level of organisation: Individual
Component: process ovulation cycle (GO:0042698), object ovarian follicle (UBERON:0001305), action disrupted
Upstream events: Reduction, Plasma 17beta-estradiol concentrations; Granulosa cell proliferation of gonadotropin-independent follicles, Reduced; Decreased, size of the ovarian reserve
Downstream events: decreased, Fertility
Taxa (evidence): mice (low), rat (moderate)
Life stages: Adult, reproductively mature
Sex: Female (high)

Name: disrupted, ovarian cycle
Key event 405, AOP-Wiki

Part of:
- Aromatase (Cyp19a1) reduction leading to impaired fertility in adult female (AOP 7, as adverse outcome)
- Androgen receptor (AR) antagonism leading to decreased fertility in females (AOP 345, as adverse outcome)
- Decreased ALDH1A (RALDH) activity leading to decreased fertility via disrupted meiotic initiation of fetal oogonia (AOP 398, as key event)

How it works:
Biological state
The female ovarian cycle is the result of a balanced cooperation between several organs and is determined by a complex interaction of hormones. Ovarian cycle irregularities include disturbances in the ovarian cycle (e.g. longer cycle, persistent estrus) and/or ovulation problems (deferred ovulation or anovulation). The estrous cycle (also oestrous cycle) comprises the recurring physiologic changes that are induced by reproductive hormones in females. Estrous cycles start after sexual maturity in females and are interrupted by anestrous phases or pregnancies. During this cycle numerous well defined and sequential alterations in reproductive tract histology, physiology and cytology occur, initiated and regulated by the hypothalamic-pituitary-ovarian (HPO) axis. The central feature of the mammalian estrous cycle is the periodic maturation of eggs that will be released at ovulation and luteinisation of the follicles after ovulation to form corpora lutea. Adapted from www.oecd.org/chemicalsafety/testing/43754807.pdf Biological compartments
The cyclic changes that occur in the female reproductive tract are initiated and regulated by the hypothalamic-pituitary-ovarian (HPO) axis. Although folliculogenesis occurs independently of hormonal stimulation up until the formation of early tertiary follicles, the gonadotrophins luteinising hormone (LH) and follicle stimulating hormone (FSH) are essential for the completion of follicular maturation and development of mature preovulatory (Graafian) follicles. The oestrous cycle consists of four stages: prooestrus, oestrus, metoestrus (or dioestrus 1) and dioestrus (or dioestrus 2) orchestrated by hormones. Levels of LH and FSH begin to increase just after dioestrus. Both hormones are secreted by the same secretory cells (gonadotrophs) in the pars distalis of the anterior pituitary (adenohypophysis). FSH stimulates the development of the zona granulosa and triggers expression of LH receptors by granulosa cells. LH initiates the synthesis and secretion of androstenedione and, to a lesser extent, testosterone by the theca interna; these androgens are utilised by granulosa cells as substrates in the synthesis of estrogen. Pituitary release of gonadotrophins thus drives follicular maturation and secretion of estrogen during prooestrus. Gonadotrophin secretion by the anterior pituitary is regulated by luteinising hormone-releasing hormone (LHRH), produced by the hypothalamus. LHRH is transported along the axons of hypothalamic neurones to the median eminence where it is secreted into the hypothalamic-hypophyseal portal system and transported to the anterior pituitary. The hypothalamus secretes LHRH in rhythmic pulses; this pulsatility is essential for the normal activation of gonadotrophs and subsequent release of LH and FSH. Adapted from www.oecd.org/chemicalsafety/testing/43754807.pdf
Follicles that produce estrogens have sequestered pituitary FSH which in turn stimulates the aromatase reaction. Such follicles can undergo normal development and ovulation and contain eggs that readily resume meiosis when released. In the absence of an active local aromatase (i.e., no follicle-stimulating hormone), the follicles and oocytes become atretic and regress without ovulating. If aromatase is present, the estrogen and follicle stimulating hormone can further develop the follicular cells for normal luteal function after ovulation takes place (Ryan, 1982).
General role in biology
A sequential progression of interrelated physiological and behavioural cycles underlines the female's successful production of young. In many but not all species the first and most basic of these is estrous cycle, which is itself a combination of cycles.

How it is measured or detected:
Methods that have been previously reviewed and approved by a recognized authority should be included in the Overview section above. All other methods, including those well established in the published literature, should be described here. Consider the following criteria when describing each method: 1. Is the assay fit for purpose? 2. Is the assay directly or indirectly (i.e. a surrogate) related to a key event relevant to the final adverse effect in question? 3. Is the assay repeatable? 4. Is the assay reproducible?
The pattern of events in the estrous cycle may provide a useful indicator of the normality of reproductive neuroendocrine and ovarian function in the nonpregnant female. It also provides a means to interpret hormonal, histologic, and morphologic measurements relative to stage of the cycle, and can be useful to monitor the status of mated females. Regular cyclicity is one of the key parameters in assessment of female reproductive function in rodents. Parameters assessed for cyclicity: - Number of cycling females - Number of females with regular cycles - Number of cycles - Estrous cycle length - Percentage of time spent in the various estrous cycle stages Estrous cyclicity provides a method for evaluating the endocrine disrupting activity of each test chemical under physiologic conditions where endogenous concentrations of estrogen vary. Abnormal cycles were defined as one or more estrous cycles in the 21-day period with prolonged estrus (≥3 days) and/or prolonged metestrus or diestrus (≥4 days) within a given cycle (Goldman, Murr, & Cooper, 2007).
Estrous cycle normality can be monitored in the rat and mouse by observing the changes in the vaginal smear cytology. Visual observation of the vagina is the quickest method, requires no special equipment, and is best used when only proestrus or estrus stages need to be identified. For details see: (Westwood, 2008), (Byers, Wiles, Dunn, & Taft, 2012) and OECD guidelines (www.oecd.org).
The observation that animals do not ovulate while exhibiting estrous cycles indicates that estrous cyclicity alone may not be a sufficient surrogate of healthy function of ovaries; the measurements of serum hormones and particularly FSH can contribute to more sensitivity indicators of healthy function of ovaries (Davis, Maronpot, & Heindel, 1994).
Monitoring of oestrus cyclicity is included in OECD test guidelines (Test No. 407: Repeated Dose 28-day Oral Toxicity Study in Rodents, 2008) [1], (Test No. 416: Two-Generation Reproduction Toxicity, 2001)[2] and (Test No. 443: Extended One-Generation Reproductive Toxicity Study, 2012) [3]and in USA EPA OCSPP 890.1450.
In vitro testing
The follicle culture models were developed for the in-vitro production of mature oocytes and used to study the process of folliculogenesis and oogenesis in vitro (Cortvrindt & Smitz, 2002). These in vitro cultures demonstrate near-identical effects to those found in vivo, therefore might be able to acquire a place in fertility testing, replacing some in-vivo studies for ovarian function and female gamete quality testing (Stefansdottir, Fowler, Powles-Glover, Anderson, & Spears, 2014).

Taxonomic applicability:
The estrous cycle comprises the recurring physiologic changes that are induced by reproductive hormones in most mammalian females. Many of the mechanisms involved in the regulation of the reproductive axis are similar across species (particularly those mediated through the estrogen receptor), assessments of rodent estrous cyclicity can offer insight into potential adverse effects in humans (Goldman, Murr, & Cooper, 2007). While evaluations of vaginal cytology in the laboratory rodent can provide a valuable reflection of the integrity of the hypothalamic-pituitary-ovarian axis, other indices are more useful in humans to determine the functional status of the reproductive system (e.g. menses, basal body temperature, alterations in vaginal pH, cervical mucous viscosity, and blood hormone levels). Nevertheless, since many of the mechanisms involved in the regulation of the reproductive axis are similar across species (particularly those mediated through the estrogen receptor), assessments of rodent estrous cyclicity can offer insight into potential adverse effects in humans (Rasier, Toppari, Parent, & Bourguignon, 2006).

References:
Byers, S. L., Wiles, M. V, Dunn, S. L., & Taft, R. A. (2012). Mouse estrous cycle identification tool and images. PloS One, 7(4), e35538. doi:10.1371/journal.pone.0035538
Cortvrindt, R. G., & Smitz, J. E. J. (2002). Follicle culture in reproductive toxicology: a tool for in-vitro testing of ovarian function? Human Reproduction Update, 8(3), 243–54.
Davis, B. J., Maronpot, R. R., & Heindel, J. J. (1994). Di-(2-ethylhexyl) phthalate suppresses estradiol and ovulation in cycling rats. Toxicology and Applied Pharmacology, 128(2), 216–23. doi:10.1006/taap.1994.1200
Goldman, J. M., Murr, A. S., & Cooper, R. L. (2007). The rodent estrous cycle: characterization of vaginal cytology and its utility in toxicological studies. Birth Defects Research. Part B, Developmental and Reproductive Toxicology, 80(2), 84–97. doi:10.1002/bdrb.20106
OECD. (2008). No 43: Guidance document on mammalian reproductive toxicity testing and assessment.
Rasier, G., Toppari, J., Parent, A.-S., & Bourguignon, J.-P. (2006). Female sexual maturation and reproduction after prepubertal exposure to estrogens and endocrine disrupting chemicals: a review of rodent and human data. Molecular and Cellular Endocrinology, 254-255, 187–201. doi:10.1016/j.mce.2006.04.002
Ryan, K. J. (1982). Biochemistry of aromatase: significance to female reproductive physiology. Cancer Research, 42(8 Suppl), 3342s–3344s.
Stefansdottir, A., Fowler, P. A., Powles-Glover, N., Anderson, R. A., & Spears, N. (2014). Use of ovary culture techniques in reproductive toxicology. Reproductive Toxicology (Elmsford, N.Y.), 49C, 117–135. doi:10.1016/j.reprotox.2014.08.001
Test No. 407: Repeated Dose 28-day Oral Toxicity Study in Rodents. (2008). OECD Publishing. doi:10.1787/9789264070684-en
Test No. 416: Two-Generation Reproduction Toxicity. (2001). OECD Publishing. doi:10.1787/9789264070868-en
Test No. 443: Extended One-Generation Reproductive Toxicity Study. (2012). OECD Publishing. doi:10.1787/9789264185371-en
Westwood, F. R. (2008). The female rat reproductive cycle: a practical histological guide to staging. Toxicologic Pathology, 36(3), 375–84. doi:10.1177/0192623308315665